Organism: Homo sapiens
Cofactors: FAD
EC: 1.14.13.132

## Function
Catalyzes the first oxygenation step in sterol biosynthesis and is suggested to be one of the rate-limiting enzymes in this pathway.

## Reactions catalysed
Squalene + Oxygen + NADPH => (S)-2,3-Epoxysqualene + Water + NADP
Squalene + Oxygen + FMNH2 => (S)-2,3-Epoxysqualene + Hydrogen Ion + Water + Flavin Mononucleotide

Enzyme or complex: Squalene monooxygenase (SQLE, UniProt Q14534)